Regulated entity: vitamin K epoxide
Type: small molecule
Organism: Homo sapiens
Identifier: CHEBI:28371

Curated causal relations that act on it:
1. GGCX (Vitamin K-dependent gamma-carboxylase) up-regulates the activity of vitamin K epoxide (small molecule) by chemical modification.
  Evidence (PMID 31226734; Homo sapiens): GGCX carboxylates the glutamic acid residues of vitamin K-dependent proteins (VKDP) to Gla using reduced vitamin K, while simultaneously oxidizing the reduced form of vitamin K to an epoxide form.
2. Reduced Vitamin K (small molecule) up-regulates the quantity of vitamin K epoxide (small molecule) as its precursor.
  Evidence (PMID 31226734; Homo sapiens): GGCX carboxylates the glutamic acid residues of vitamin K-dependent proteins (VKDP) to Gla using reduced vitamin K, while simultaneously oxidizing the reduced form of vitamin K to an epoxide form.
3. VKORC1 (Vitamin K epoxide reductase complex subunit 1) down-regulates the quantity of vitamin K epoxide (small molecule) by chemical modification.
  Evidence (PMID 31226734; Homo sapiens): The epoxide form of vitamin K is reduced by epoxide reductase (vitamin K epoxide reductase complex 1; VKORC1 or vitamin K epoxide reductase complex 1-like 1; VKORC1L1) to a reduced form and then to the reduced hydroquinone form
4. VKORC1L1 (Vitamin K epoxide reductase complex subunit 1-like protein 1) down-regulates the quantity of vitamin K epoxide (small molecule) by chemical modification.
  Evidence (PMID 31226734; Homo sapiens): This series of oxidation-reduction reactions begins with conversion of vitamin K from a stable oxidized form (quinone form) to a hydroquinone form by vitamin K epoxide reductase (VKOR)
  Evidence (PMID 31226734; Homo sapiens): The epoxide form of vitamin K is reduced by epoxide reductase (vitamin K epoxide reductase complex 1; VKORC1 or vitamin K epoxide reductase complex 1-like 1; VKORC1L1) to a reduced form and then to the reduced hydroquinone form